GAETA_ALLOPOLYPLOID/PARENT-MIX1250_COMMONVAR_UP
Arabidopsis thaliana, PlantGSEA

Up-regulated genes that were nonadditively expressed in allopolyploid line 1200 relative to the 1:1 parent mix--parentmix_1250_FDR_CommonVar (Dataset S3 PubmedID:19274085)

Collection: Literature

Genes (390):
ABCB22, ABIL3, ACHT1, ACHT5, AGL14, AGL52, AGL6, AGL66, ALF4, AO1, APL, ARFD1B, ASP4, AT1G03730, AT1G05550, AT1G06210, AT1G09160, AT1G09470, AT1G10095, AT1G11630, AT1G15030, AT1G15180, AT1G20540, AT1G20950, AT1G21140,
AT1G21350, AT1G21770, AT1G21830, AT1G26350, AT1G28310, AT1G28530, AT1G28660, AT1G33480, AT1G42190, AT1G47610, AT1G48090, AT1G49015, AT1G50450, AT1G50580, AT1G50620, AT1G50690, AT1G52200, AT1G52720, AT1G53690, AT1G56540, AT1G61490, AT1G63210, AT1G63730, AT1G64430, AT1G66220,
AT1G66850, AT1G68400, AT1G69170, AT1G69400, AT1G70450, AT1G70720, AT1G70780, AT1G71280, AT1G71680, AT1G72550, AT1G76380, AT1G79160, AT1G79950, AT2G01050, AT2G01710, AT2G03420, AT2G04410, AT2G05360, AT2G10440, AT2G15830, AT2G17300, AT2G20050, AT2G20420, AT2G20780, AT2G21440,
AT2G24230, AT2G28060, AT2G28450, AT2G30060, AT2G32710, AT2G33255, AT2G33845, AT2G34910, AT2G36680, AT2G37690, AT2G37890, AT2G38255, AT2G41080, AT2G41770, AT2G42760, AT2G43200, AT2G45300, AT3G01030, AT3G01950, AT3G01960, AT3G02080, AT3G03000, AT3G03020, AT3G04180, AT3G05250,
AT3G05390, AT3G10810, AT3G11780, AT3G12620, AT3G14880, AT3G17520, AT3G17750, AT3G22440, AT3G23190, AT3G25150, AT3G25700, AT3G26360, AT3G27480, AT3G27590, AT3G29580, AT3G29800, AT3G29830, AT3G30247, AT3G43880, AT3G43950, AT3G44450, AT3G47910, AT3G49510, AT3G49550, AT3G49560,
AT3G50860, AT3G51360, AT3G59200, AT3G60440, AT3G62040, AT4G00580, AT4G00755, AT4G01895, AT4G02480, AT4G02720, AT4G02940, AT4G03500, AT4G05170, AT4G05460, AT4G08380, AT4G09040, AT4G09070, AT4G10190, AT4G10880, AT4G11400, AT4G12870, AT4G13190, AT4G13650, AT4G13820, AT4G14230,
AT4G14520, AT4G15460, AT4G15650, AT4G15830, AT4G16190, AT4G16540, AT4G16940, AT4G19110, AT4G19220, AT4G19590, AT4G20100, AT4G21450, AT4G21570, AT4G24090, AT4G24860, AT4G25310, AT4G25690, AT4G25730, AT4G27810, AT4G28300, AT4G29710, AT4G29760, AT4G30100, AT4G30680, AT4G30730,
AT4G32050, AT4G33710, AT4G34180, AT4G36170, AT4G36440, AT4G36860, AT4G39610, AT5G01200, AT5G01210, AT5G02870, AT5G03480, AT5G03495, AT5G04120, AT5G05720, AT5G09430, AT5G09910, AT5G10710, AT5G10990, AT5G13620, AT5G15070, AT5G15710, AT5G17470, AT5G17900, AT5G24640, AT5G26130,
AT5G26810, AT5G26960, AT5G36080, AT5G37340, AT5G38440, AT5G38610, AT5G38680, AT5G38710, AT5G38895, AT5G40100, AT5G42210, AT5G44060, AT5G44150, AT5G44730, AT5G45670, AT5G45910, AT5G46950, AT5G48510, AT5G48940, AT5G51170, AT5G51380, AT5G51620, AT5G52410, AT5G52430, AT5G53330,
AT5G53990, AT5G55270, AT5G57120, AT5G63230, AT5G63490, AT5G63740, AT5G67090, ATB BETA, ATBCAT-5, AtCDC48B, ATM2, ATRAD17, ATRZ-1A, AUR1, AVA-P4, BBX26, BRCA2(IV), BRL2, BRL3, BZIP49, bZIP58, CER4, CKS, CLPS3, COR47,
CRK4, CYP703A2, CYP707A3, CYP71A16, CYP71B28, CYP81F2, D6PK, DAF1, DAR7, DEAR2, DEG12, DI21, DRB3, EDA34, EIF3B-2, EIP9, emb1974, ERG28, EXO70D1, EXO70H4, EXT-like, FANCM, FD3, FdC1, Fes1C,
FZR3, GAE4, GATA1, GDPD3, GRF8, HB24, HCF244, HEMG2, HIPP22, HO3, HSD3, HSFA2, HUB2, IQD23, IQD3, JAZ11, KCS20, LARP1c, LBD35, LPPepsilon1, MBF1C, MEO, MRE11, MSL4, MUB5,
MYB119, MYB31, MYB58, MYB72, NAC049, NAC097, NHX8, NIK3, NS2, OZS1, PAP21, PCR1, PDE135, PFK7, PGM2, PHV, PIMT1, PIN6, PMEI2, PMR6, PMT5, PP2-B13, PP2CG1, PPCK2, PPOX,
PRSL1, PUB39, PYD4, PYR1, PYRB, QQT1, RABA2D, RABG3d, RALFL22, RALFL28, RBOHB, RGF9, RGL1, RGS1, RGXT3, RHD6, RHS18, RKD4, RLP24, RLP32, ROPGEF3, ROXY1, RPA32B, RPF3, RPL12-C,
RPN13, RSW3, RUP2, RVE8, RWA1, SAM-2, SAP5, SAUR68, SBH1, SCPL12, SEU, SKB1, SKIP16, SKIP2, SKP2A, SLD1, SMC6A, SNRK2.10, SNRK2.9, SPK1, SPT1, SUVH9, SWP, TET9, TIP2,
TIP4;1, TLP18.3, TNO1, TPR12, TTL2, UBQ3, UBQ5, UMAMIT17, UNE5, WEE1, WRKY46, WRR4, XTH6, XTR6, ZYP1a
